Curated chemical-gene interactions, Comparative Toxicogenomics Database
Organism: organism not stated

The compound binds to protein:
- TTR (PMID 21357386)

Interactions in context:
- DIO1 protein results in increased metabolism of and results in increased activity of the compound (PMID 16935842)
- DIO1 protein results in increased metabolism of the compound (PMID 16874406)
- DIO2 protein results in increased metabolism of and results in increased activity of the compound (PMID 16935842)
- DIO3 protein results in increased metabolism of and results in decreased activity of the compound (PMID 16935842)
- the compound binds to [ITGA5 protein binds to ITGB3 protein] (PMID 16384862)
- 2-(2-amino-3-methoxyphenyl)-4H-1-benzopyran-4-one inhibits the reaction [the compound promotes the reaction [SRC protein binds to ITGB3 protein]] (PMID 22227104)
- AG 1879 inhibits the reaction [the compound promotes the reaction [SRC protein binds to ITGB3 protein]] (PMID 22227104)
- bisphenol A inhibits the reaction [the compound promotes the reaction [SRC protein binds to ITGB3 protein]] (PMID 22227104)
- tetraiodothyroacetic acid inhibits the reaction [the compound promotes the reaction [SRC protein binds to ITGB3 protein]] (PMID 22227104)
- the compound promotes the reaction [SRC protein binds to ITGB3 protein] (PMID 22227104)
- bisphenol A inhibits the reaction [the compound inhibits the reaction [NCOR2 protein binds to and results in decreased activity of THRB protein]] (PMID 22227104)
- the compound inhibits the reaction [NCOR2 protein binds to and results in decreased activity of THRB protein] (PMID 22227104)
- bisphenol AF inhibits the reaction [SLCO1C1 protein results in increased uptake of the compound] (PMID 38761188)
- bisphenol A inhibits the reaction [SLCO1C1 protein results in increased uptake of the compound] (PMID 38761188)
- bisphenol F inhibits the reaction [SLCO1C1 protein results in increased uptake of the compound] (PMID 38761188)
- bisphenol S inhibits the reaction [SLCO1C1 protein results in increased uptake of the compound] (PMID 38761188)
- bisphenol Z inhibits the reaction [SLCO1C1 protein results in increased uptake of the compound] (PMID 38761188)
- Diclofenac inhibits the reaction [SLCO1C1 protein results in increased uptake of the compound] (PMID 38761188)
- Indocyanine Green inhibits the reaction [SLCO1C1 protein results in increased uptake of the compound] (PMID 38761188)
- Pentachlorophenol inhibits the reaction [SLCO1C1 protein results in increased uptake of the compound] (PMID 38761188)
- perfluorooctane sulfonic acid inhibits the reaction [SLCO1C1 protein results in increased uptake of the compound] (PMID 38761188)
- perfluorooctanoic acid inhibits the reaction [SLCO1C1 protein results in increased uptake of the compound] (PMID 38761188)
- Probenecid inhibits the reaction [SLCO1C1 protein results in increased uptake of the compound] (PMID 38761188)
- Quercetin inhibits the reaction [SLCO1C1 protein results in increased uptake of the compound] (PMID 38761188)
- Rifampin inhibits the reaction [SLCO1C1 protein results in increased uptake of the compound] (PMID 38761188)
- silychristin inhibits the reaction [SLCO1C1 protein results in increased uptake of the compound] (PMID 38761188)
- SLCO1C1 protein results in increased uptake of the compound (PMID 38761188)
- Sulfobromophthalein inhibits the reaction [SLCO1C1 protein results in increased uptake of the compound] (PMID 38761188)
- sulforhodamine 101 inhibits the reaction [SLCO1C1 protein results in increased uptake of the compound] (PMID 38761188)
- tetrabromobisphenol A inhibits the reaction [SLCO1C1 protein results in increased uptake of the compound] (PMID 38761188)
- Triclosan inhibits the reaction [SLCO1C1 protein results in increased uptake of the compound] (PMID 38761188)
- Verapamil inhibits the reaction [SLCO1C1 protein results in increased uptake of the compound] (PMID 38761188)
- 2-(2-amino-3-methoxyphenyl)-4H-1-benzopyran-4-one inhibits the reaction [the compound promotes the reaction [THRB protein binds to THRB protein modified form]] (PMID 22227104)
- AG 1879 inhibits the reaction [the compound promotes the reaction [THRB protein binds to THRB protein modified form]] (PMID 22227104)
- bisphenol A inhibits the reaction [the compound promotes the reaction [THRB protein binds to THRB protein modified form]] (PMID 22227104)
- tetraiodothyroacetic acid inhibits the reaction [the compound promotes the reaction [THRB protein binds to THRB protein modified form]] (PMID 22227104)
- the compound promotes the reaction [THRB protein binds to THRB protein modified form] (PMID 22227104)
- Diethylstilbestrol inhibits the reaction [the compound binds to TTR protein] (PMID 15469931)
- the compound inhibits the reaction [8-anilino-1-naphthalenesulfonic acid binds to TTR protein] (PMID 22859314)
- TTR protein results in increased transport of the compound (PMID 23584369)
- UGT1A1 protein affects the glucuronidation of the compound (PMID 20655938)
- UGT1A6 protein affects the glucuronidation of the compound (PMID 20655938)

Compound: Thyroxine (MeSH D013974)
